CLEC4M
Organism: Homo sapiens
Protein name: C-type lectin domain family 4 member M

Ligands in cell-cell communication lists:
ICAM3 (Intercellular adhesion molecule 3): listed by CellPhoneDB (via LIANA), CellPhoneDB v5, CellTalkDB, ConnectomeDB2025, LIANA consensus, LRdb, NicheNet v2, OmniPath ligrecextra, Ramilowski 2015, connectomeDB2020, iTALK; Adhesion by ICAM; ligand-receptor; plasma membrane ligand; literature supported; PMID 15795245, 11257134
GRN (Progranulin): listed by CellPhoneDB (via LIANA), CellTalkDB, LIANA consensus, NicheNet v1, NicheNet v2; predicted; PMID 32103204
CEACAM1 (Cell adhesion molecule CEACAM1): listed by NicheNet v1; predicted
VWF (von Willebrand factor): listed by ConnectomeDB2025; PMID 23529928